PLK4: innate immunity interactions
Curated in InnateDB. Organism: Homo sapiens.

ARR3 interacts with PLK4 (physical association). two hybrid, PMID 25416956
PLK4 interacts with SFN (physical association). pull down, T cell, embryonic kidney cell line, PMID 16189514; affinity chromatography technology, PMID 16189514